# S-phase entry cyclin-6 (CLB6, YGR109C, UniProt P32943)

Organism: Saccharomyces cerevisiae S288C
General function: regulation of cyclin-dependent protein serine/threonine kinase activity
Specific function: Involved in G1/S and or S phase progression. Interacts with CDC28.

## Pathways
Stress-activated signalling pathways: high osmolarity test 1 (PW002773)

## Gene Ontology
Function: regulation of cyclin-dependent protein serine/threonine kinase activity; G1/S transition of mitotic cell cycle; positive regulation of DNA replication; premeiotic DNA replication; nucleus; cell division; cyclin-dependent protein serine/threonine kinase regulator activity